Ortholog: L-gulonolactone oxidase
KEGG ortholog K00103
Symbol: GULO
EC: 1.1.3.8

Reactions catalysed
L-Gulono-1,4-lactone + Oxygen <=> L-xylo-Hexulonolactone + Hydrogen peroxide (R03184)
L-Gulono-1,4-lactone + Oxygen <=> Ascorbate + Hydrogen peroxide (R10053)

Pathways
Ascorbate and aldarate metabolism (map00053)
Metabolic pathways (map01100)
Biosynthesis of cofactors (map01240)

Modules
Ascorbate biosynthesis, animals, glucose-1P => ascorbate (M00129)

Functional classification
Enzymes > 1. Oxidoreductases > 1.1  Acting on the CH-OH group of donors > 1.1.3  With oxygen as acceptor > 1.1.3.8  L-gulonolactone oxidase

Genes in model organisms
Mus musculus (house mouse): Gulo
Arabidopsis thaliana (thale cress): GulLO1, GulLO5, GulLO2, GulLO6, GulLO3, GulLO7, GulLO4
Rattus norvegicus (rat): Gulo
Oryza sativa japonica (Japanese rice): 4327936, 4328142, 4328143, 4333257, 4344509, 4346054

Cross-references
GO: 0050105

References
Ha MN et al. Functional rescue of vitamin C synthesis deficiency in human cells using adenoviral-based expression of murine l-gulono-gamma-lactone oxidase. Genomics 83:482-92 (2004) doi:10.1016/j.ygeno.2003.08.018
